C5a-C5x:N1b+*-*+N1x:C1b+O5a-C1x+O5x; N1a-N1x:*-C5x:C1c-C1y
KEGG reaction class RC00777 (atom-type changes at the reaction centre, the different atoms and the matched atoms)

## Substrate-product pairs
  Glutathione / 5-Oxoproline
  5-Oxoproline / epsilon-(gamma-L-Glutamyl)-L-lysine
  5-Oxoproline / (5-L-Glutamyl)-L-amino acid
  gamma-L-Glutamyl-L-cysteine / 5-Oxoproline
  5-Oxoproline / gamma-L-Glutamyl-butirosin B

## Reactions
  Glutathione <=> Cys-Gly + 5-Oxoproline (R11861)
  epsilon-(gamma-L-Glutamyl)-L-lysine <=> L-Lysine + 5-Oxoproline (R11862)
  (5-L-Glutamyl)-L-amino acid <=> 5-Oxoproline + L-Amino acid (R03749)
  gamma-L-Glutamyl-L-cysteine <=> 5-Oxoproline + L-Cysteine (R02743)
  gamma-L-Glutamyl-butirosin B <=> Butirosin B + 5-Oxoproline (R08910)
